Caspase-1 (gene CASP1, UniProt P29452, HMDBP14454); also called CASP-1, Interleukin-1 beta convertase, Interleukin-1 beta-converting enzyme, p45, IL-1BC, ICE, IL-1 beta-converting enzyme

Organism: Mus musculus
EC: 3.4.22.36
Specific function: Thiol protease involved in a variety of inflammatory processes by proteolytically cleaving other proteins, such as the precursors of the inflammatory cytokines interleukin-1 beta (IL1B) and interleukin 18 (IL18) as well as the pyroptosis inducer Gasdermin-D (GSDMD), into active mature peptides (PubMed:21147462, PubMed:32109412). Plays a key role in cell immunity as an inflammatory response initiator: once activated through formation of an inflammasome complex, it initiates a proinflammatory response through the cleavage of the two inflammatory cytokines IL1B and IL18, releasing the mature cytokines which are involved in a variety of inflammatory processes (PubMed:21147462). Cleaves a tetrapeptide after an Asp residue at position P1 (PubMed:21147462). Also initiates pyroptosis, a programmed lytic cell death pathway, through cleavage of GSDMD (PubMed:32109412). In contrast to cleavage of interleukins IL1B and IL1B, recognition and cleavage of GSDMD is not strictly dependent on the consensus cleavage site but depends on an exosite interface on CASP1 that recognizes and binds the Gasdermin-D, C-terminal (GSDMD-CT) part (PubMed:32109412). Upon inflammasome activation, during DNA virus infection but not RNA virus challenge, controls antiviral immunity through the cleavage of CGAS, rendering it inactive (PubMed:28314590). In apoptotic cells, cleaves SPHK2 which is released from cells and remains enzymatically active extracellularly (By similarity).
Domains: CARD (PF00619)

Pathways
Amyotrophic lateral sclerosis (map05014); C-type lectin receptor signaling pathway (map04625); Coronavirus disease - COVID-19 (map05171); Cytosolic DNA-sensing pathway (map04623); Influenza A (map05164); Legionellosis (map05134); Lipid and atherosclerosis (map05417); Necroptosis (map04217); Neutrophil extracellular trap formation (map04613); NOD-like receptor signaling pathway (map04621); Pertussis (map05133); Salmonella infection (map05132); Yersinia infection (map05135)

Associated metabolites
Tetrapeptide

Gene Ontology
Biological process: positive regulation of interleukin-1 beta production; cellular response to interferon-gamma; response to ATP; memory; positive regulation of I-kappaB kinase/NF-kappaB cascade; positive regulation of cysteine-type endopeptidase activity involved in apoptotic process; protein autoprocessing; myoblast fusion; cellular response to mechanical stimulus; positive regulation of cytokine production; cellular response to organic substance; microglial cell activation; toxin transport; protein processing; regulation of autophagy; execution phase of apoptosis; positive regulation of circadian sleep/wake cycle, non-REM sleep; pyroptosis; cytokine precursor processing; membrane hyperpolarization; mitochondrial depolarization; positive regulation of interleukin-1 alpha production; positive regulation of tumor necrosis factor-mediated signaling pathway; programmed necrotic cell death; signaling receptor ligand precursor processing; response to hypoxia; response to organic cyclic compound; proteolysis; regulation of inflammatory response; response to drug; positive regulation of apoptotic process; response to bacterium; cellular response to lipopolysaccharide; response to lipopolysaccharide
Cellular component: NLRP1 inflammasome complex; neuron projection; cytosol; AIM2 inflammasome complex; IPAF inflammasome complex; NLRP3 inflammasome complex; mitochondrion; protease inhibitor complex; nucleus; cytoplasm; plasma membrane; protein-containing complex; extracellular region
Molecular function: peptidase activity; cysteine-type endopeptidase activity; kinase binding; CARD domain binding; cysteine-type endopeptidase activity involved in apoptotic signaling pathway; endopeptidase activity; scaffold protein binding; identical protein binding

References
PMID 15489334, PMID 21183079, PMID 30692621, PMID 24129315, PMID 28314590, PMID 1431103, PMID 8446594, PMID 8034321, PMID 21147462, PMID 32109412